Kinetic measurements of one enzymatic reaction
Homo sapiens: With NAD(+) or NADP(+) as acceptor (EC 1.1.1), DHRS9 (Q9BPW9). Source: Characterization of a novel type of human microsomal 3alpha -hydroxysteroid dehydrogenase: unique tissue distribution and catalytic properties (PMID 11294878).
  forward direction; recombinant; pH 7.4, 37 °C; Km(NAD+) 7.2e-05 ± 5e-06 M, concentration(NAD+) 1e-06 to 0.0004 M, concentration(3alpha-Hydroxy-5alpha-pregnan-20-one) 2e-05 M
  forward direction; recombinant; pH 7.4, 37 °C; Km(3alpha-Hydroxy-5alpha-pregnan-20-one) 5e-06 ± 7e-07 M, concentration(NAD+) 0.001 M, concentration(3alpha-Hydroxy-5alpha-pregnan-20-one) 1e-07 to 1.75e-05 M, Vmax 2.167e-07 ± 1.167e-08 mol s^-1 g^-1
Mus musculus: 3(or 17)alpha-hydroxysteroid dehydrogenase (EC 1.1.1.209), Akr1c21 (Q91WR5). Source: Characterization of two isoforms of mouse 3(17)alpha-hydroxysteroid dehydrogenases of the aldo-keto reductase family (PMID 15577209).
  reverse direction; tissue kidney; rate law Michaelis-Menten; recombinant; pH 7, 25 °C; Km(NADH) 0.00028 M, kcat/Km(NADH) 833.3 M^-1 s^-1
Rattus norvegicus: 3alpha-hydroxysteroid dehydrogenase (A-specific) (EC 1.1.1.213), Akr1c9 (P23457). Source: Steroid-binding site residues dictate optimal substrate positioning in rat 3alpha-hydroxysteroid dehydrogenase (3alpha-HSD or AKR1C9) (PMID 12604226).
  forward direction; tissue liver; rate law Sequential ordered Bi Bi; recombinant; pH 7, 37 °C; kcat/Km(3alpha-Hydroxy-5alpha-pregnan-20-one) 5.75e+04 M^-1 s^-1, concentration(NAD+) 0.0023 M, kcat 0.35 s^-1, Km(3alpha-Hydroxy-5alpha-pregnan-20-one) 6.03e-06 M
  forward direction; tissue liver; concentration(NAD+) 0.0023 M, Km(3alpha-Hydroxy-5alpha-pregnan-20-one) 6.15e-06 M, kcat/Km(3alpha-Hydroxy-5alpha-pregnan-20-one) 3.95e+04 M^-1 s^-1, kcat 0.25 s^-1
  forward direction; tissue liver; kcat/Km(3alpha-Hydroxy-5alpha-pregnan-20-one) 5.583e+04 M^-1 s^-1, kcat 0.4383 s^-1, concentration(NAD+) 0.0023 M, Km(3alpha-Hydroxy-5alpha-pregnan-20-one) 7.84e-06 M
  forward direction; tissue liver; Km(3alpha-Hydroxy-5alpha-pregnan-20-one) 8.53e-06 M, concentration(NAD+) 0.0023 M, kcat 0.005167 s^-1, kcat/Km(3alpha-Hydroxy-5alpha-pregnan-20-one) 666.7 M^-1 s^-1
  forward direction; tissue liver; kcat 0.0035 s^-1, kcat/Km(3alpha-Hydroxy-5alpha-pregnan-20-one) 833.3 M^-1 s^-1, concentration(NAD+) 0.0023 M, Km(3alpha-Hydroxy-5alpha-pregnan-20-one) 4.51e-06 M
  forward direction; tissue liver; kcat/Km(3alpha-Hydroxy-5alpha-pregnan-20-one) 2333 M^-1 s^-1, kcat 0.001333 s^-1, Km(3alpha-Hydroxy-5alpha-pregnan-20-one) 6.05e-06 M, concentration(NAD+) 0.0023 M
  forward direction; tissue liver; Km(3alpha-Hydroxy-5alpha-pregnan-20-one) 1.2e-05 M, kcat 0.009667 s^-1, concentration(NAD+) 0.0023 M, kcat/Km(3alpha-Hydroxy-5alpha-pregnan-20-one) 833.3 M^-1 s^-1
  forward direction; tissue liver; kcat 0.01833 s^-1, kcat/Km(3alpha-Hydroxy-5alpha-pregnan-20-one) 2833 M^-1 s^-1, Km(3alpha-Hydroxy-5alpha-pregnan-20-one) 6.36e-06 M, concentration(NAD+) 0.0023 M

Reaction: NAD+ + 3alpha-Hydroxy-5alpha-pregnan-20-one <-> NADH + H+ + 5alpha-Pregnane-3,20-dione (SABIO-RK)
MetaNetX Reaction: MNXR146281
Rhea Reaction: 41981